Pathway: N-acetylmuramate degradation
Organism: Listeria monocytogenes serotype 4b (strain F2365)

Class: Amino-sugar metabolism

Member: N-acetylmuramic acid 6-phosphate etherase, gene murQ (LMOf2365_1682), UniProt Q71Z09, EC 4.2.1.126
  N-acetyl-D-muramate 6-phosphate + H2O = N-acetyl-D-glucosamine 6-phosphate + (R)-lactate [RHEA:26410]
  Function: Specifically catalyzes the cleavage of the D-lactyl ether substituent of MurNAc 6-phosphate, producing GlcNAc 6-phosphate and D-lactate.
  Evidence for the pathway: by sequence model
